# Cornea
Organism: Homo sapiens
Source: UniProt tissue, tissue

Members (28):
1. ACE2, ADIRF, ALOX15B, ANGPTL7, BPIFA1, CHST6, CLCA2, COL17A1, COL8A1, COL8A2, CPAMD8, EMP2, GPATCH3, KDR, KERA, KRT3, LUM, NLRP1, OVOL2, PRSS56, SLC7A5, TINAG, TMCO3, TMPRSS2, TUBA3D, VSX1, VWA8, ZNF469